SIRT6 (Homo sapiens): relations recorded in PhosphoSitePlus

SIRT6 has its phosphorylation controlled by AKT1 [PMID 21552520, 23186163, 23836654, 24163442, 25074979, 27251275 and 2 more]; CSNK2A1 [PMID 21552520, 23186163, 23836654, 24163442, 25074979, 27251275 and 2 more]; MAPK8 [PMID 19413330, 23186163, 23749302, 24163442, 24719451, 25159151 and 3 more].